Regulator: DNM2 (dynamin 2)
Species: Homo sapiens
Database: CollecTRI2
Regulator class: candidate transcription cofactor
Content: signed links from curated resources and from text mining of abstracts (ExTRI2); counts in brackets are statements of an increase or a decrease

Activated targets (21):
- APOE (apolipoprotein E): ExTRI2; PMID 25347775
- ARF6 (ARF GTPase 6): ExTRI2 (4 up, 0 down); PMID 26503427
- CAV1 (caveolin 1): ExTRI2; PMID 20427576, 15811383
- EPHB2 (EPH receptor B2): ExTRI2; PMID 24848261
- GJA1 (gap junction protein alpha 1): ExTRI2; PMID 21554976
- ITGB1 (integrin subunit beta 1): ExTRI2 (2 up, 0 down); PMID 30538113, 24598168
- KCNB1 (potassium voltage-gated channel subfamily B member 1): ExTRI2; PMID 23275378
- MMP9 (matrix metallopeptidase 9): ExTRI2; PMID 27919959
- NOS3 (nitric oxide synthase 3): ExTRI2 (6 up, 0 down); PMID 12488320, 20397975, 11120737
- PSIP1 (PC4 and SRSF1 interacting protein 1): ExTRI2; PMID 18923138
- RAC1 (Rac family small GTPase 1): ExTRI2 (2 up, 0 down); PMID 23537630
- RAC2 (Rac family small GTPase 2): ExTRI2; PMID 26503427
- RAP1A (RAP1A, member of RAS oncogene family): ExTRI2; PMID 28273099
- STAT3 (signal transducer and activator of transcription 3): ExTRI2 (2 up, 0 down); PMID 22574813
- TFRC (transferrin receptor): ExTRI2; PMID 12812980
- TG (thyroglobulin): ExTRI2; PMID 34896620
- TGFB1 (transforming growth factor beta 1): ExTRI2; PMID 29744878
- TP53 (tumor protein p53): ExTRI2; PMID 10893263
- TPO (thyroid peroxidase): ExTRI2; PMID 34896620
- VAV1 (vav guanine nucleotide exchange factor 1): ExTRI2; PMID 23537630
- VEGFA (vascular endothelial growth factor A): ExTRI2; PMID 29744878

Repressed targets (8):
- AKT1 (AKT serine/threonine kinase 1): ExTRI2; PMID 14617821
- APP (amyloid beta precursor protein): ExTRI2; PMID 19126407
- BST2 (bone marrow stromal cell antigen 2): ExTRI2; PMID 21813615
- KCNN3 (potassium calcium-activated channel subfamily N member 3): ExTRI2; PMID 22952906
- MMP2 (matrix metallopeptidase 2): ExTRI2; PMID 20574164
- SLC22A6 (solute carrier family 22 member 6): ExTRI2 (1 up, 1 down); PMID 23087261, 18818201
- SLC23A2 (solute carrier family 23 member 2): ExTRI2; PMID 29545069
- TRPV5 (transient receptor potential cation channel subfamily V member 5): ExTRI2; PMID 25378396, 27036738

Targets with no sign in the literature, given a positive sign by the database's default rules (8):
- ACTN1 (actinin alpha 1): ExTRI2; PMID 24710573
- CTTN (cortactin): ExTRI2; PMID 36396951, 24710573
- DRD2 (dopamine receptor D2): ExTRI2; PMID 21233215
- EGFR (epidermal growth factor receptor): ExTRI2; PMID 25973308, 23576224
- FGFR1 (fibroblast growth factor receptor 1): ExTRI2; PMID 24848261
- KDR (kinase insert domain receptor): ExTRI2; PMID 16049137
- OLR1 (oxidized low density lipoprotein receptor 1): ExTRI2; PMID 18544637
- SMAD1 (SMAD family member 1): ExTRI2; PMID 27113717
